Text mining of the figure suggests these Homo sapiens genes: TNF, XIAP, MLKL, RIPK1, RIPK3
Text mining of the figure suggests these Mus musculus genes: Tnf, Xiap, Mlkl, Ripk1, Ripk3

Caption: The TNFR1-driven pathway is depicted here, though the regulatory mechanisms shown generally apply to Fas, TRAIL receptor, and TLR-driven necroptosis. TNFR1 ligation triggers formation Complex I, which includes RIPK1 and cIAP1/2. Phosphorylation and ubiquitination events within this complex lead to canonical NF-kB activation. RIPK1 deubiquitination leads to its egress from complex I and formation of secondary complexes in the cytosol. The necrosome is among these. In the necrosome, RIPK1 interacts with RIPK3 via the RHIM domain (green) shared by both proteins. This interaction promotes reciprocal phosphorylation and RHIM-driven oligomerization. However, RIPK1 can also interact with a complex containing caspase-8 and FLIP, which suppresses necrosome formation. Caspase-8/FLIP are recruited via their death effector domains (DEDs, in orange) to the adapter FADD, which interacts with RIPK1 via its death domain (DD, red). The necrosome is also inhibited by the IAPs (both cIAP1/2 and XIAP) via their E3 ubiquitin ligase activity, though the molecular details of this regulation are not fully understood. Necrosome assembly promotes phosphorylation and activation of the pseudokinase MLKL, which translocates to and disrupts cellular membranes. This leads to cellular swelling and necroptosis.
Paper: Death in the fast lane: What’s next for necroptosis?. Andrew Oberst. FEBS J. ;283(14):2616-2625. PMC4805512, F1
Pathway figure: TNFR1-driven pathway
